Candidate Homo sapiens genes, from OCR of the figure and alias matching: BAX, TLR2, TLR4, SOD1

Caption: Schematic overview of noble gas-induced neuroprotection. (a) Xenon’s neuroprotective effect is mediated by the inhibition of NMDA receptors. In addition, Xenon can activate potassium channels (TREK-1) and functions as a potassium channel opener leading to increased KATP currents. Targeting Bax, Bcl-2 and HIF-1α, Xenon also provides anti-apoptotic and anti-inflammatory effects. (b) TLR2 and 4 are responsible for argon-mediated neuroprotective effects. The downstream signaling pathways PI3K/Akt and ERK1/2 impact transcription factors promoting cell survival and reducing pro-inflammatory cytokines and apoptosis signaling. (c): Helium promotes neuroprotection mainly via nitric oxide (NO) and increases the expression of antioxidases such as SOD-1 and HO-1.
Paper: Neuroprotection Is in the Air—Inhaled Gases on Their Way to the Neurons. Stefanie Scheid, et al. Cells. 2023 Oct;12(20). PMC10605176, F3
Pathway figure: Noble gas-induced neuroprotection
